MNXR104253: Salmochelin S4 Fe III reduction Fe III unloading

Reaction: FADH2 + 2 Salmochelin-S4-Fe-III = FAD + 2 Fe(2+) + 2 Salmochelin-S4
Not balanced or not checked.
Compounds:
- FADH2 (MNXM1105762; chebi:58307), C27H33N9O15P2, charge -2, SMILES CC1=CC2=C(C=C1C)N(C[C@H](O)[C@H](O)[C@H](O)COP(=O)([O-])OP(=O)([O-])OC[C@H]1O[C@@H](N3C=NC4=C3N=CN=C4N)[C@H](O)[C@@H]1O)C1=C(N2)C(=O)NC(=O)N1
- Salmochelin-S4-Fe-III (MNXM146231; biggM:salchs4fe)
- FAD (MNXM1364149; chebi:57692), C27H33N9O15P2, charge 0, SMILES CC1=CC2=C(C=C1C)N(C[C@H](O)[C@H](O)[C@H](O)COP(=O)(O)OP(=O)(O)OC[C@H]1O[C@@H](N3C=NC4=C3N=CN=C4N)[C@H](O)[C@@H]1O)C1=NC(=O)NC(=O)C1=N2
- Fe(2+) (MNXM1370983; chebi:29033), Fe, charge 2, SMILES [Fe+2]
- Salmochelin-S4 (MNXM145924; biggM:salchs4)

The same reaction in each source database:
- BiGG SALCHS4FER1 (Salmochelin S4 Fe III reduction Fe III unloading): Flavin adenine dinucleotide oxidized + 2 Fe2+ mitochondria + 2 H+ + 2 Salmochelin-S4 = Flavin adenine dinucleotide reduced + 2 Salmochelin-S4-Fe-III
